Pathway figure: SIRT1 regulates the balance between lipogenic and osteogenic differentiation of mesenchymal stem cells
Paper: Role of sirtuins in obesity and osteoporosis: molecular mechanisms and therapeutic targets. Yikuan Du, et al. Cell Commun Signal. 2025;23(NA). PMC11724515, F6
Automatic matches of the figure's words to Homo sapiens gene names (unchecked): ADIPOR1, SIRT1, GAS5, RUNX2

Caption: SIRT1 regulates the balance between lipogenic and osteogenic differentiation of mesenchymal stem cells. Quercetin up-regulated SIRT1 through AMPK/SIRT1 signaling pathway, ucOC activated SIRT1 through PKA/ AMPK/SIRT1 axis, and APN activated SIRT1 through AdipoR1/AMPK pathway to promote osteogenic differentiation of MSCs. In the ROS/GAS5/SIRT1 pathway, GAS5 inhibited adipogenesis and promoted osteogenesis through the miR-23b-3p/SIRT1 pathway. After being activated by melatonin, SIRT1 restores the balance between osteogenic differentiation and adipogenesis by inhibiting PPARγ signaling pathway and activating RUNX2 signaling pathway. atECM could inhibit the expression of Runx2. Abbreviation: MSCs, marrow mesenchymal stem cells; ucOC, undercarboxylated osteocalcin; atECM, extracellular matrix of adipose tissue (https://gdp.renlab.cn/#/)
